abieta-7,13-dien-18-al + reduced [NADPH--hemoprotein reductase] + O2 = abieta-7,13-dien-18-oate + oxidized [NADPH--hemoprotein reductase] + H2O + 2 H(+)
Rhea reaction RHEA:56928

Left side:
- abieta-7,13-dien-18-al [abietal]: CHEBI:29509; formula C20H30O, charge 0; SMILES CC(C)C1=CC2=CC[C@@H]3[C@](C)(CCC[C@@]3(C)C=O)[C@H]2CC1
- reduced [NADPH--hemoprotein reductase]: GENERIC:11964; reactive part FMNH2 (CHEBI:57618)
- O2 [dioxygen]: CHEBI:15379; formula O2, charge 0; SMILES O=O
Right side:
- abieta-7,13-dien-18-oate [abietate]: CHEBI:35680; formula C20H29O2, charge -1; SMILES CC(C)C1=CC2=CC[C@@H]3[C@](C)(CCC[C@@]3(C)C(=O)[O-])[C@H]2CC1
- oxidized [NADPH--hemoprotein reductase]: GENERIC:11965; reactive part FMN (CHEBI:58210)
- H2O [water]: CHEBI:15377; formula H2O, charge 0; SMILES O
- 2 x H(+) [hydron]: CHEBI:15378; formula H, charge 1; SMILES [H+]
Reaction SMILES (left to right): [H]C(=O)[C@]1(C)CCC[C@@]2(C)[C@@]1([H])CC=C1C=C(C(C)C)CC[C@@]12[H].CC1=C(C)C=C2C(=C1)NC1=C(NC(=O)NC1=O)N2C[C@H](O)[C@H](O)[C@H](O)COP(=O)([O-])[O-].O=O>>[H][C@@]12CC=C3C=C(C(C)C)CC[C@]3([H])[C@@]1(C)CCC[C@@]2(C)C(=O)[O-].CC1=C(C)C=C2C(=C1)/N=C1/C(=O)[N-]C(=O)N=C1N2C[C@H](O)[C@H](O)[C@H](O)COP(=O)([O-])[O-].[H]O[H].[H+].[H+]
Status: approved, chemically balanced.
Cross-references: MetaCyc RXN-8510
Comment: RHEA:56928 part of RHEA:26221

Literature: PMID:12232380, PMID:8311462, PMID:15911762
